Pentose phosphate pathway in Homo sapiens
Subsystem of Recon3D flux-consistent model, a genome-scale metabolic model of Homo sapiens, version 3.01. It holds 41 reactions and 23 genes.

1. Arabinose Reductase (ARABR), EC 1.1.1.21
   Proton + Nicotinamide Adenine Dinucleotide Phosphate - Reduced + L-Arabinose → Nicotinamide Adenine Dinucleotide Phosphate + L-Arabinitol  (cytosol)
   Genes: AKR1A1 or AKR7A2 or AKR1A1 or AKR1B1
   Evidence: PMID 12071861, 12359133, 15234337, 9823300

2. L-Arabinitol 4-Dehydrogenase (ABTD), EC 1.1.1.12
   Nicotinamide Adenine Dinucleotide + L-Arabinitol ⇌ Proton + Nicotinamide Adenine Dinucleotide - Reduced + L-Xylulose  (cytosol)
   Evidence: PMID 12359133, 13922173, 15234337

3. Dehydro-L-Gulonate Decarboxylase (DGULND), EC 4.1.1.34
   Proton + 3-Dehydro-L-Gulonate ⇌ Carbon Dioxide + L-Xylulose  (cytosol)
   Evidence: PMID 6821187

4. Xylulose Reductase (XYLUR), EC 1.1.1.10
   Proton + Nicotinamide Adenine Dinucleotide Phosphate - Reduced + L-Xylulose ⇌ Nicotinamide Adenine Dinucleotide Phosphate + Xylitol  (cytosol)
   Genes: DCXR
   Evidence: PMID 11882650, 6821187

5. Xylitol Dehydrogenase (D-Xyulose-Forming) (XYLTD_Dr), EC 1.1.1.9
   Nicotinamide Adenine Dinucleotide + Xylitol ⇌ Proton + Nicotinamide Adenine Dinucleotide - Reduced + D-Xylulose  (cytosol)
   Evidence: PMID 6821187

6. Xylulokinase (XYLK), EC 2.7.1.17
   Adenosine Triphosphate + D-Xylulose → Proton + Adenosine Diphosphate + D-Xylulose 5-Phosphate  (cytosol)
   Genes: XYLB

7. Ribulose 5-Phosphate 3-Epimerase (RPEc), EC 5.1.3.1
   2 D-Ribulose 5-Phosphate ⇌ 2 D-Xylulose 5-Phosphate  (cytosol)
   Genes: RPE or RPE
   Evidence: PMID 4382012, 13575411
   Note: coefficient changed to 2

8. Ribulose 5-Phosphate 3-Epimerase (RPE), EC 5.1.3.1
   D-Ribulose 5-Phosphate ⇌ D-Xylulose 5-Phosphate  (cytosol)
   Genes: RPE or RPE

9. Transketolase (TKT1), EC 2.2.1.1
   D-Xylulose 5-Phosphate + Alpha-D-Ribose 5-Phosphate ⇌ Glyceraldehyde 3-Phosphate + Sedoheptulose 7-Phosphate  (cytosol)
   Genes: TKT or TKTL2 or TKTL1
   Note: SMP Two reactions for transketolase: TKT1 and TKT2

10. Transaldolase (TALA), EC 2.2.1.2
   Glyceraldehyde 3-Phosphate + Sedoheptulose 7-Phosphate ⇌ D-Fructose 6-Phosphate + D-Erythrose 4-Phosphate  (cytosol)
   Genes: TALDO1

11. Transketolase (TKT2), EC 2.2.1.1
   D-Xylulose 5-Phosphate + D-Erythrose 4-Phosphate ⇌ Glyceraldehyde 3-Phosphate + D-Fructose 6-Phosphate  (cytosol)
   Genes: TKT or TKTL2 or TKTL1
   Note: SMP Two reactions for transketolase: TKT1 and TKT2

12. Xylitol:NAD Oxidoreductase Pentose And Glucuronate Interconversions (r0784), EC 1.1.1.15
   Nicotinamide Adenine Dinucleotide + Xylitol ⇌ Proton + Nicotinamide Adenine Dinucleotide - Reduced + L-Xylulose  (cytosol)
   Evidence: PMID 13373783

13. L-Arabinitol 4-Dehydrogenase (ABTD1), EC 3.1.1.4
   Nicotinamide Adenine Dinucleotide + D-Arabitol ⇌ Proton + Nicotinamide Adenine Dinucleotide - Reduced + L-Xylulose  (cytosol)
   Evidence: PMID 16435225
   Note: D-Arabitol is a product of the enzyme D-arabinitol 4-dehydrogenase (EC 1.1.1.11) in the Pentose and glucuronate interconversion pathway.

14. Xylitol:NADP+ Oxidoreductase (HMR_4592), EC 1.1.1.21
   Proton + Nicotinamide Adenine Dinucleotide Phosphate - Reduced + Aldehydo-D-Xylose ⇌ Nicotinamide Adenine Dinucleotide Phosphate + Xylitol  (cytosol)
   Genes: AKR1B1 or AKR1B10

15. Glucose-6-Phosphate Dehydrogenase, Endoplasmic Reticulum (G6PDH1rer), EC 1.1.1.47
   Nicotinamide Adenine Dinucleotide + D-Glucose 6-Phosphate ⇌ Proton + Nicotinamide Adenine Dinucleotide - Reduced + 6-Phospho-D-Glucono-1,5-Lactone  (endoplasmic reticulum)
   Genes: H6PD
   Evidence: PMID 10349511, 12831846, 2156506

16. Glucose 6-Phosphate Dehydrogenase, Endoplasmic Reticulum (G6PDH2rer), EC 1.1.1.47
   Nicotinamide Adenine Dinucleotide Phosphate + D-Glucose 6-Phosphate ⇌ Proton + Nicotinamide Adenine Dinucleotide Phosphate - Reduced + 6-Phospho-D-Glucono-1,5-Lactone  (endoplasmic reticulum)
   Genes: H6PD or G6PD
   Evidence: PMID 10349511, 12831846, 2156506

17. 6-Phosphogluconolactonase, Endoplasmic Reticulum (PGLer), EC 3.1.1.31
   Water + 6-Phospho-D-Glucono-1,5-Lactone → Proton + 6-Phospho-D-Gluconate  (endoplasmic reticulum)
   Genes: H6PD
   Evidence: PMID 10349511, 12831846, 2156506
   Note: SMP Net reaction same as described in Lehringer 334 NCD

18. Phosphogluconate Dehydrogenase, Endoplasmic Reticulum (GNDer), EC 1.1.1.44
   Nicotinamide Adenine Dinucleotide Phosphate + 6-Phospho-D-Gluconate → Nicotinamide Adenine Dinucleotide Phosphate - Reduced + Carbon Dioxide + D-Ribulose 5-Phosphate  (endoplasmic reticulum)
   Genes: PGD
   Evidence: PMID 2156506
   Note: SMP Note no proton generation by the the reaction NCD

19. D-Ribose-5-Phosphate Ketol-Isomerase (r0249), EC 5.3.1.6
   Alpha-D-Ribose 5-Phosphate ⇌ D-Ribulose 5-Phosphate  (endoplasmic reticulum)
   Genes: RPIA
   Evidence: PMID 14690456, 14988808, 15234337, 2843500

20. L-Gulonate 3-Dehydrogenase (GULN3D), EC 1.1.1.45
   Nicotinamide Adenine Dinucleotide + L-Gulonate ⇌ Proton + Nicotinamide Adenine Dinucleotide - Reduced + 3-Dehydro-L-Gulonate  (cytosol)
   Evidence: PMID 6821187

21. Gulonate Dehydrogenase, Endoplasmic Reticulum (GULNDer), EC 1.1.1.19
   Proton + Nicotinamide Adenine Dinucleotide Phosphate - Reduced + D-Glucuronate ⇌ Nicotinamide Adenine Dinucleotide Phosphate + L-Gulonate  (endoplasmic reticulum)
   Evidence: PMID 9296457

22. D-Ribulokinase (RBK_D), EC 2.7.1.47
   Adenosine Triphosphate + D-Ribulose → Proton + Adenosine Diphosphate + D-Ribulose 5-Phosphate  (cytosol)
   Genes: RBKS
   Evidence: PMID 15234337

23. Ribose-5-Phosphate Isomerase (RPI), EC 5.3.1.6
   Alpha-D-Ribose 5-Phosphate ⇌ D-Ribulose 5-Phosphate  (cytosol)
   Genes: RPIA

24. UDPglucuronate Uridine-Monophosphohydrolase (UDPG1P)
   Water + Uridine-5'-Diphosphate-Glucuronate → 2 Proton + Uridine-5'-Monophosphate + D-Glucuronate 1-Phosphate  (cytosol)

25. Glucuronate 1-Phosphate Phosphatase (GUR1PP)
   Water + D-Glucuronate 1-Phosphate → Orthophosphate + D-Glucuronate  (cytosol)

26. UDPglucuronate Uridine-Diphosphohydrolase (UDPGNP), EC 2.4.1.17, 3.2.1
   Water + Uridine-5'-Diphosphate-Glucuronate → Proton + Uridine Diphosphate + D-Glucuronate  (cytosol)
   Evidence: PMID 9296457

27. Ribitol:NAD+ 2-Oxidoreductase Pentose And Glucuronate Interconversions (r0796), EC 1.1.1.21
   Proton + Nicotinamide Adenine Dinucleotide - Reduced + D-Ribose ⇌ Nicotinamide Adenine Dinucleotide + D-Ribitol  (cytosol)
   Evidence: PMID 15234337

28. Diamine N-Acetyltransferase (RE0124C), EC 2.3.1.57
   Adenosine Triphosphate + D-Gluconate ⇌ Proton + Adenosine Diphosphate + 6-Phospho-D-Gluconate  (cytosol)
   Evidence: PMID 10978316
   Note: IT - fixed proton

29. Phosphogluconate Dehydrogenase (GNDc), EC 1.1.1.44
   3 Nicotinamide Adenine Dinucleotide Phosphate + 3 6-Phospho-D-Gluconate → 3 Nicotinamide Adenine Dinucleotide Phosphate - Reduced + 3 Carbon Dioxide + 3 D-Ribulose 5-Phosphate  (cytosol)
   Genes: PGD
   Evidence: PMID 4382012, 13575411
   Note: coefficient changed to 3

30. Phosphogluconate Dehydrogenase (GND), EC 1.1.1.44
   Nicotinamide Adenine Dinucleotide Phosphate + 6-Phospho-D-Gluconate → Nicotinamide Adenine Dinucleotide Phosphate - Reduced + Carbon Dioxide + D-Ribulose 5-Phosphate  (cytosol)
   Genes: PGD
   Evidence: PMID 8978909
   Note: SMP Note no proton generation by the the reaction

31. Glucose 6-Phosphate Dehydrogenase (G6PDH2c)
   3 Nicotinamide Adenine Dinucleotide Phosphate + 3 D-Glucose 6-Phosphate → 3 Proton + 3 Nicotinamide Adenine Dinucleotide Phosphate - Reduced + 3 6-Phospho-D-Glucono-1,5-Lactone  (cytosol)
   Genes: G6PD
   Evidence: PMID 4382012, 13575411
   Note: found in rats. HMP shunt reactions are cytosolic. Irreversible reaction, coefficient changed to 3

32. 6-Phosphogluconolactonase (PGLc), EC 3.1.1.31
   3 Water + 3 6-Phospho-D-Glucono-1,5-Lactone → 3 Proton + 3 6-Phospho-D-Gluconate  (cytosol)
   Genes: PGLS
   Evidence: PMID 4382012, 13575411
   Note: coefficient changed to 3

33. Glucose 6-Phosphate Dehydrogenase (G6PDH2r), EC 1.1.1.49
   Nicotinamide Adenine Dinucleotide Phosphate + D-Glucose 6-Phosphate ⇌ Proton + Nicotinamide Adenine Dinucleotide Phosphate - Reduced + 6-Phospho-D-Glucono-1,5-Lactone  (cytosol)
   Genes: G6PD
   Note: JLR - a reversible reaction that is otherwise identical to ZWF

34. 6-Phosphogluconolactonase (PGL), EC 3.1.1.31
   Water + 6-Phospho-D-Glucono-1,5-Lactone → Proton + 6-Phospho-D-Gluconate  (cytosol)
   Genes: PGLS
   Note: SMP Net reaction same as described in Lehringer 334

35. Hydrolysis of Glycylphenylalanine (GLYPHEHYc), EC 3.4.11.2, 3.4.13
   Water + Glycyl-Phenylalanine ⇌ Glycine + L-Phenylalanine  (cytosol)
   Note: most probable reaction. added during gap filling.

36. Phosphopentomutase (PPM), EC 5.4.2.7
   Alpha-D-Ribose 1-Phosphate ⇌ Alpha-D-Ribose 5-Phosphate  (cytosol)
   Genes: PGM1 or PGM2

37. Phosphoribosylpyrophosphate Synthetase (PRPPS), EC 2.7.6.1
   Adenosine Triphosphate + Alpha-D-Ribose 5-Phosphate → Proton + Adenosine Monophosphate + 5-Phospho-Alpha-D-Ribose 1-Diphosphate  (cytosol)
   Genes: PRPS1L1 or PRPS1 or PRPS1L1 or PRPS2

38. 2-Deoxy-D-Ribose 1-Phosphate 1, 5-Phosphomutase Ec:5.4.2.7 (r0570)
   2-Deoxy-D-Ribose 1-Phosphate ⇌ 2-Deoxy-D-Ribose 5-Phosphate  (cytosol)
   Genes: PGM2
   Evidence: PMID 3023765

39. Deoxyribose-Phosphate Aldolase (DRPA), EC 4.1.2.4
   2-Deoxy-D-Ribose 5-Phosphate → Acetaldehyde + Glyceraldehyde 3-Phosphate  (cytosol)
   Genes: DERA

40. Ribokinase (RBK), EC 2.7.1.15
   Adenosine Triphosphate + D-Ribose → Proton + Adenosine Diphosphate + Alpha-D-Ribose 5-Phosphate  (cytosol)
   Genes: RBKS

41. Deoxyribokinase (DRBK), EC 2.7.1.15
   Adenosine Triphosphate + 2-Deoxy-D-Ribose → Proton + Adenosine Diphosphate + 2-Deoxy-D-Ribose 5-Phosphate  (cytosol)
   Genes: RBKS
   Evidence: PMID 9693094